Putrescine biosynthesis via agmatine pathway in Escherichia coli (strain K12 / DH10B)

Class: Amine and polyamine biosynthesis

Sub-pathway: putrescine from agmatine
Step 1 of 1: Agmatinase, gene speB (ECDH10B_3112), UniProt B1XF99, EC 3.5.3.11
  agmatine + H2O = urea + putrescine [RHEA:13929]
  Cofactors: Mn(2+)
  Evidence for the pathway: by sequence model
